Organism: Homo sapiens
Type: enzyme
EC: 1.8.4.12, 1.8.4.14
Location: Nucleus; Cytoplasm
General function: Involved in peptide-methionine-(S)-S-oxide reductase activity
Domains: SelR (PF01641)

Reactions
Methionine + oxidized thioredoxin = L-methionine R-oxide + reduced thioredoxin (experimental data)

Associated metabolites
Selenium; Selenocysteine; L-Methionine (PMID 16542431, 17105189)

Gene Ontology
Biological process: protein repair
Cellular component: cytoplasm; nucleus
Function: peptide-methionine-(s)-s-oxide reductase activity; oxidoreductase activity, acting on a sulfur group of donors, disulfide as acceptor; catalytic activity; oxidoreductase activity, acting on a sulfur group of donors; oxidoreductase activity
Molecular function: methionine-R-sulfoxide reductase activity; peptide-methionine (R)-S-oxide reductase activity; metal ion binding; zinc ion binding
Process: metabolic process; oxidation reduction

References
PMID 15489334, PMID 11042152, PMID 11157797, PMID 10608886

Protein: Methionine-R-sulfoxide reductase B1 (gene MSRB1, UniProt Q9NZV6, HMDBP10625, locus 16p13.3); also called MsrB1, SelX, Selenoprotein X